Pathway figure: Domain Architecture and Partially Phosphorylated Sites of FOXO1
Paper: FOXO1 phosphorylation as a context-dependent molecular switch in cancer: from mechanisms to precision therapy. Jiashuo Wang, et al. World J Surg Oncol. 2026;24(NA). PMC12772064, F1
Possible Homo sapiens genes, matched automatically to the figure's text: AKT1, AKT2, AKT3, PHGDH, PRKAA1, PRKAA2, PRKAB1, PRKAB2, PRKAG1, PRKAG2, PRKAG3, NES, FOXO1

Caption: Domain Architecture and Partially Phosphorylated Sites of FOXO1. The human transcription factor FOXO1 includes four functional domains: the NH2-terminal DBD, the NLS, the NES, and the TAD. The PI3K/AKT signalling pathway is the most typical phosphorylation pathway for FOXO 1 (phosphorylation sites Thr24, Ser256, Ser319), while AMPK can mediate the phosphorylation of FOXO1 at Ser22 and Thr649. Abbreviations：FOXO1, forkhead box O1; DBD, DNA-binding domain; NLS, nuclear localization signal; NES, nuclear export sequence; TAD, transactivation domain; PI3K, phosphatidylinositol 3-kinase; AKT, protein Kinase B; AMPK, AMP-activated protein kinase
